Organism: Homo sapiens
Source: UniProt family, subfamily

Members (2):
- DNAJB12, DNAJB14

Category: DNAJB12/DNAJB14